Organism: Homo sapiens
Source: miRTarBase
Content: experimentally tested microRNA to target interactions; genes are those of the organism named

Weak evidence from HITS-CLIP, PMID 19536157 (10):
ARL6IP4, EED, KLHL26, LYRM7, NDUFV3, NOA1, PYGO2, RAC3, RNF19B, VKORC1

Weak evidence from HITS-CLIP, PMID 21572407 (4):
- ANKRD36 (ankyrin repeat domain 36)
- GPR155 (G protein-coupled receptor 155)
- RNF216 (ring finger protein 216)
- THAP6 (THAP domain containing 6)

Weak evidence from HITS-CLIP, PMID 23313552 (8):
- LARS1 (leucyl-tRNA synthetase 1)
- LDLR (low density lipoprotein receptor)
- TRAT1 (T cell receptor associated transmembrane adaptor 1)
- CEMIP2 (cell migration inducing hyaluronidase 2)
- TOPBP1 (DNA topoisomerase II binding protein 1)
- DCAF7 (DDB1 and CUL4 associated factor 7)
- PLAGL2 (PLAG1 like zinc finger 2)
- HEATR5A (HEAT repeat containing 5A)

Weak evidence from HITS-CLIP, PMID 23824327 (30):
NME6 YY1 PNPT1 ERVMER34-1 GCLM BSN ZNF557 DNPEP SGK3 RACGAP1 ST6GALNAC1 GBP6 STK40 ELP2 ANAPC7 PAN2 EXOG SS18L1 TIMM10 PBOV1 ATP1A2 MOB4 C8orf44-SGK3 KLF2 HSPE1-MOB4
NUBPL SCIMP ZNF799 C2orf68 RASGRP3

Weak evidence from HITS-CLIP, PMID 27418678 (3):
- MGAT5 (alpha-1,6-mannosylglycoprotein 6-beta-N-acetylglucosaminyltransferase)
- TMEM120B (transmembrane protein 120B)
- TTLL12 (tubulin tyrosine ligase like 12)

Weak evidence from HITS-CLIP, PMID 28735896 (1):
- ANXA6 (annexin A6)

Weak evidence from PAR-CLIP, PMID 20371350 (5):
ATF7IP, PRPS1L1, LIN7C, CNGA4, EFHC1

Weak evidence from PAR-CLIP, PMID 21572407 (9):
- BCAS4 (breast carcinoma amplified sequence 4)
- CEP89 (centrosomal protein 89)
- CGAS (cyclic GMP-AMP synthase)
- FYRD1 (FYRN and FYRC domains INO80 complex interactor 1)
- PCYT1A (phosphate cytidylyltransferase 1A, choline)
- PREPL (prolyl endopeptidase like)
- SLC35F5 (solute carrier family 35 member F5)
- TARBP2 (TARBP2 subunit of RISC loading complex)
- ZBTB4 (zinc finger and BTB domain containing 4)

Weak evidence from PAR-CLIP, PMID 22012620 (9):
- ABCF1 (ATP binding cassette subfamily F member 1)
- ACOT9 (acyl-CoA thioesterase 9)
- CLPP (caseinolytic mitochondrial matrix peptidase proteolytic subunit)
- DNAAF3 (dynein axonemal assembly factor 3)
- GPR26 (G protein-coupled receptor 26)
- PARVB (parvin beta)
- SLC5A2 (solute carrier family 5 member 2)
- SNRPD3 (small nuclear ribonucleoprotein D3 polypeptide)
- ZNF621 (zinc finger protein 621)

Weak evidence from PAR-CLIP, PMID 22291592 (1):
- ZNF704 (zinc finger protein 704)

Weak evidence from PAR-CLIP, PMID 23446348 (11):
LMOD3, ZNF347, MAT2A, ZNF8, IFT38, FKBP14, NUDT3, FGB, SPRING1, ZNF551, SRSF10

Weak evidence from PAR-CLIP, PMID 23592263 (9):
- ABHD2 (abhydrolase domain containing 2, acylglycerol lipase)
- APEX1 (apurinic/apyrimidinic endodeoxyribonuclease 1)
- ATP6V1F (ATPase H+ transporting V1 subunit F)
- CABP4 (calcium binding protein 4)
- CCNF (cyclin F)
- CD3E (CD3 epsilon subunit of T-cell receptor complex)
- COL23A1 (collagen type XXIII alpha 1 chain)
- PRR14L (proline rich 14 like)
- TOR2A (torsin family 2 member A)

Weak evidence from PAR-CLIP, PMID 24398324 (1):
- PAGR1 (PAXIP1 associated glutamate rich protein 1)

Weak evidence from PAR-CLIP, PMID 26701625 (11):
COL18A1, CRTAP, GEM, GINS3, GRB2, LRRC58, MAP2K7, R3HDM4, SLC7A5, SYNJ2BP, TOMM40L

Weak evidence from PAR-CLIP, PMID 27292025 (5):
PMEPA1 TIRAP UGGT2 WASF2 WDR91

microRNA: hsa-miR-3155a
